Polydatin (PD) treatment of spinal cord injury (SCI)
Polydatin for treating spinal cord injury: Multiple mechanisms and challenges. Zhishuo Wang, et al. J Pharm Anal. 2026 Apr;16(4). PMC13098523, F3

Mechanisms of polydatin (PD) treatment of spinal cord injury (SCI). The figure illustrates the molecular mechanisms by which PD exerts its antioxidant and anti-inflammatory effects after entering cells. The antioxidant effects of PD are manifested both through direct scavenging of reactive oxygen species (ROS) and via activation of the nuclear factor erythroid 2-related factor 2/anti-oxidative response element (Nrf2/ARE) pathway, which enhances the expression of multiple antioxidant genes. Meanwhile, the anti-inflammatory effects of PD are primarily achieved by inhibiting the nuclear factor kappa-B (NF-κB) and nucleotide-binding oligomerization domain (NOD)-like receptor thermal protein domain associated protein 3 (NLRP3) inflammasome pathways, thereby reducing the release of inflammatory factors. Keap1: kelch-like ECH-associated protein 1; HO-1: heme oxygenase-1; NQO1: nicotinamide adenine dinucleotide (phosphate) quinone oxidoreductase 1; SOD: superoxide dismutase; CAT: catalase; IL: interleukin; TNF: tumor necrosis factor; ASC: apoptosis-associated speck-like protein; IκB: inhibitor of NF-κB

Candidate Homo sapiens genes, from OCR of the figure and alias matching: TNF, KEAP1, NQO1, CAT, NLRP3
